MNXR164510: reaction in the MetaNetX namespace

Reaction: zealexin A3 (MNXM22482) + Acceptor (MNXM8975) = a reduced two electron carrier (MNXM36) + zealexin A4 (MNXM819151)
Not balanced or not checked.
Compounds:
- zealexin A3 (MNXM22482; metacycM:CPD-13571), C15H21O3, charge -1, SMILES CC1(C)CCC=C([C@@H]2CC=C(C(=O)[O-])CC2)[C@H]1O
- Acceptor (MNXM8975; keggC:C00028)
- a reduced two electron carrier (MNXM36; metacycM:Donor-H2), H4*, charge 0, SMILES [H][*]([H])([H])[H]
- zealexin A4 (MNXM819151; metacycM:CPD-21541), C15H19O3, charge -1, SMILES CC1(C)CCC=C([C@@H]2CC=C(C(=O)[O-])CC2)C1=O

The same reaction in each source database:
- MetaCyc RXN-19948: zealexin A3 + an oxidized electron carrier => zealexin A4 + a reduced two electron carrier
